Organism: Pseudomonas aeruginosa PAO1
Source: PAMDB

## Proteins
dTDP-glucose 4,6-dehydratase 1 (rfbB, PA5161); dTDP-4-dehydrorhamnose 3,5-epimerase (rfbC, PA5164); dTDP-4-dehydrorhamnose reductase (rfbD, PA5162); Glucose-1-phosphate thymidylyltransferase 1 (rmlA1, PA5163)

## Metabolites
Hydrogen ion; Water; NADPH; NADP+; diphosphate; dTDP-β-L-rhamnose; TDP-Glucose; dTDP-4-dehydro-β-L-rhamnose; α-D-glucopyranose 1-phosphate; dTDP-4-dehydro-6-deoxy-α-D-glucopyranose; dTTP

Pathway: dTDP-L-rhamnose biosynthesis I (DTDPRHAMSYN-PWY)